CPD-189 (cpd24360) in ModelSEED biochemistry

formula C19H26N4O16PR, charge -2; SMILES *C(=O)N[C@H]1[C@H]([C@H](O)[C@H](O)CO)OC(OP(=O)([O-])OC[C@H]2O[C@@H](n3ccc(N)nc3=O)[C@H](O)[C@@H]2O)(C(=O)[O-])C[C@@H]1O

Synonyms: a CMP-N-acyl-neuraminate

MetaCyc CPD-189

Formed in:
- CTP + CPD-1119 <=> PPi + CPD-189 (rxn19068, EC 2.7.7.43)
Consumed in:
- H2O + CPD-189 <=> CMP + H+ + CPD-1119 (rxn17875, EC 3.1.4.40)